A KEGG ortholog group

Reactions catalysed:
  (S,S)-Butane-2,3-diol + NAD+ <=> (S)-Acetoin + NADH + H+ (R03707)
  Diacetyl + NADH + H+ <=> (S)-Acetoin + NAD+ (R09078)
  meso-2,3-Butanediol + NAD+ <=> (R)-Acetoin + NADH + H+ (R10505)

Pathways:
  Butanoate metabolism (map00650)
  Biosynthesis of secondary metabolites (map01110)

Functional classification:
  Enzymes > 1. Oxidoreductases > 1.1  Acting on the CH-OH group of donors > 1.1.1  With NAD+ or NADP+ as acceptor > 1.1.1.76  (S,S)-butanediol dehydrogenase
  Enzymes > 1. Oxidoreductases > 1.1  Acting on the CH-OH group of donors > 1.1.1  With NAD+ or NADP+ as acceptor > 1.1.1.304  diacetyl reductase [(S)-acetoin forming]

This ortholog is meso-butanediol dehydrogenase / (S,S)-butanediol dehydrogenase / diacetyl reductase.
KEGG ortholog K18009
Symbol: budC
EC: 1.1.1.-, 1.1.1.76, 1.1.1.304

Cross-references:
  COG: COG1028
  GO: 0047512 0052588

References:
  Zhang L et al. A new NAD(H)-dependent meso-2,3-butanediol dehydrogenase from an industrially potential strain Serratia marcescens H30. Appl Microbiol Biotechnol 98:1175-84 (2014) doi:10.1007/s00253-013-4959-x
